3,3',5'-triiodothyronine
Type: small molecule
Organism: Homo sapiens
Identifier: CHEBI:28774

Curated causal relations that act on it:
1. DIO (protein family: DIO1, DIO3, DIO2) up-regulates the quantity of 3,3',5'-triiodothyronine (small molecule) by chemical modification.
  Evidence (PMID 20978344; Homo sapiens; inferred from family member): The deiodinase family of enzymes controls the tissue-specific activation and inactivation of the prohormone thyroxine (T4)
  Evidence (PMID 34674502; Homo sapiens): Thyroid hormone (TH) deiodinases play a pivotal role in the functional diversification of TH signaling. They are involved in development, growth, and metabolic processes, and act in a cell-specific manner in the fine regulation of TH homeostasis. TH deiodinases catalyze activation and inactivation of THs through the removal of one iodine atom in the outer or inner ring of the TH molecule.
2. DIO1 (Type I iodothyronine deiodinase) up-regulates the quantity of 3,3',5'-triiodothyronine (small molecule) by chemical modification.
  Evidence (PMID 1400883; Homo sapiens): The type I 5' iodothyronine deiodinase (5' DI) catalyzes the deiodination of T4 to the biologically active hormone T3 and accounts for a significant fraction of its production.
3. DIO3 (Thyroxine 5-deiodinase) up-regulates the quantity of 3,3',5'-triiodothyronine (small molecule) by chemical modification.
  Evidence (PMID 12746313; Homo sapiens): Human type III iodothyronine deiodinase (D3) catalyzes the conversion of T(4) to rT(3) and of T(3) to 3, 3'-diiodothyronine (T2) by inner-ring deiodination. Like types I and II iodothyronine deiodinases, D3 protein contains selenocysteine (SeC) in the highly conserved core catalytic center at amino acid position 144.
4. TPO (Thyroid peroxidase) up-regulates the quantity of 3,3',5'-triiodothyronine (small molecule) by chemical modification.
  Evidence (PMID 28153798; Homo sapiens): The synthesis of T3 and T4 is achieved through the transfer of an iodophenoxyl group from a MIT or DIT residue called a "donor" onto a DIT residue called an "acceptor". TPO seems to be primarily responsible for catalyzing the oxidations of iodotyrosines.
5. 3,5-diiodo-L-tyrosine (small molecule) up-regulates the quantity of 3,3',5'-triiodothyronine (small molecule) as its precursor.
  Evidence (PMID 28153798; Homo sapiens): The synthesis of T3 and T4 is achieved through the transfer of an iodophenoxyl group from a MIT or DIT residue called a "donor" onto a DIT residue called an "acceptor". TPO seems to be primarily responsible for catalyzing the oxidations of iodotyrosines.
6. 3-iodo-L-tyrosine (small molecule) up-regulates the quantity of 3,3',5'-triiodothyronine (small molecule) as its precursor.
  Evidence (PMID 28153798; Homo sapiens): The synthesis of T3 and T4 is achieved through the transfer of an iodophenoxyl group from a MIT or DIT residue called a "donor" onto a DIT residue called an "acceptor". TPO seems to be primarily responsible for catalyzing the oxidations of iodotyrosines.
7. L-thyroxine (small molecule) up-regulates the quantity of 3,3',5'-triiodothyronine (small molecule) as its precursor.
  Evidence (PMID 8755651; Homo sapiens): Type II iodothyronine deiodinase (DII), which catalyzes deiodination of thyroxine (T4) exclusively on the outer ring (5'-position) to yield T3
  Evidence (PMID 1400883; Homo sapiens): The type I 5' iodothyronine deiodinase (5' DI) catalyzes the deiodination of T4 to the biologically active hormone T3 and accounts for a significant fraction of its production.
  Evidence (PMID 12746313; Homo sapiens): Human type III iodothyronine deiodinase (D3) catalyzes the conversion of T(4) to rT(3) and of T(3) to 3, 3'-diiodothyronine (T2) by inner-ring deiodination. Like types I and II iodothyronine deiodinases, D3 protein contains selenocysteine (SeC) in the highly conserved core catalytic center at amino acid position 144.
  Evidence (PMID 34674502; Homo sapiens): Thyroid hormone (TH) deiodinases play a pivotal role in the functional diversification of TH signaling. They are involved in development, growth, and metabolic processes, and act in a cell-specific manner in the fine regulation of TH homeostasis. TH deiodinases catalyze activation and inactivation of THs through the removal of one iodine atom in the outer or inner ring of the TH molecule.
8. SLC16A2 (Monocarboxylate transporter 8) down-regulates the quantity of 3,3',5'-triiodothyronine (small molecule) by relocalization.
  Evidence (PMID 28153798; Homo sapiens): T4 and T3 are released from the thyroid cell through transporters present at the basolateral plasma membrane of thyrocytes (Fig. 1). The most important transporter known to be responsible for thyroid hormone transport is the SLC16A2 monocarboxylate transporter 8 (MCT8), which can promote both uptake and efflux of TH and is involved in the release of TH from the thyroid gland.